iridophore differentiation enabled by smarce1 Drer
GO-CAM causal activity model. Organism: Danio rerio.

Activities:
1. activity of smarce1 [mutant phenotype: PMID 36895044]
   is causally upstream of or within iridophore differentiation [mutant phenotype: PMID 36895044]

Gene products: smarce1